LZF1 regulon
Arabidopsis thaliana, AGRIS AtRegNet

Regulator gene: AT1G78600, light-regulated zinc finger protein 1

Targets (2):
- PHB (AT2G34710), Homeobox-leucine zipper family protein / lipid-binding START domain-containing protein: direct, Taylor-Teeples et al. 2014, PMID 25533953
- CYP98A3 (AT2G40890), cytochrome P450, family 98, subfamily A, polypeptide 3: direct, PMID 25533953
